JWS Online model achcar7


Abstract
Previous models of glycolysis in the sleeping sickness parasite Trypanosoma brucei assumed that the core part of glycolysis in this unicellular parasite is tightly compartimentalized within an organelle, the glycosome, which had previously been shown to contain most of the glycolytic enzymes. The glycosomes were assumed to be largely impermeable, and exchange of metabolites between the cytosol and the glycosome was assumed to be regulated by specific transporters in the glycosomal membrane. This tight compartmentalization was considered to be essential for parasite viability. Recently, size-specific metabolite pores were discovered in the membrane of glycosomes. These channels are proposed to allow smaller metabolites to diffuse across the membrane but not larger ones. In light of this new finding, we re-analyzed the model taking into account uncertainty about the topology of the metabolic system in T. brucei, as well as uncertainty about the values of all parameters of individual enzymatic reactions. Our analysis shows that these newly-discovered nonspecific pores are not necessarily incompatible with our current knowledge of the glycosomal metabolic system, provided that the known cytosolic activities of the glycosomal enzymes play an important role in the regulation of glycolytic fluxes and the concentration of metabolic intermediates of the pathway.

Compartments (id, dimensions, size)
default_compartment 3.0 1.0
Species (id, initial quantity, compartment)
ADPc 1.0
ADPg 1.0
AMPc 0.1
AMPg 0.1
ATPc 4.9
ATPg 4.9
BPGA13c 0.01
BPGA13g 0.4
DHAPc 4.6
DHAPg 4.6
Fru16BPc 0.01
Fru16BPg 13.0
Fru6Pc 0.2
Fru6Pg 0.2
GA3Pc 0.01
GA3Pg 0.14
Glc6Pc 0.8
Glc6Pg 0.8
Glcc 0.01
Glce 5.0
Glcg 0.01
Gly3Pc 1.5
Gly3Pg 1.5
Glyc 0.000001
Glye 0.000001
Glyg 0.000001
NADHg 0.1
NADg 3.9
PEPc 1.4
PGA2c 0.5
PGA3c 17.0
PGA3g 17.0
Pig 0.0
Pyrc 14.0
Pyre 0.0

Reactions (id, equation, then rate law)
ADPtg {22.2558}ADPg = ADPc

(ADPtgADPtgk*(-ADPc+ADPg))/cytosol
AKc {2.0}ADPc = AMPc + ATPc

(AKcAKck1*ADPc^2-AKcAKck2*AMPc*ATPc)/cytosol
AKg {44.5116}ADPg = {22.2558}AMPg + {22.2558}ATPg

(AKgAKgk1*ADPg^2-AKgAKgk2*AMPg*ATPg)/cytosol
ALDg ALDg {22.2558}Fru16BPg = {22.2558}DHAPg + {22.2558}GA3Pg

(ALDgALDgVmax*Fru16BPg*(1.-(DHAPg*GA3Pg)/(ALDgALDgKeq*Fru16BPg)))/(ALDgALDgKmFru16BP*cytosol*(1.+ADPg/ALDgALDgKiADP+AMPg/ALDgALDgKiAMP+ATPg/ALDgALDgKiATP)*(1.+DHAPg/ALDgALDgKmDHAP+Fru16BPg/(ALDgALDgKmFru16BP*(1.+ADPg/ALDgALDgKiADP+AMPg/ALDgALDgKiAMP+ATPg/ALDgALDgKiATP))+GA3Pg/ALDgALDgKmGA3P+(DHAPg*GA3Pg)/(ALDgALDgKmDHAP*ALDgALDgKmGA3P)+(Fru16BPg*GA3Pg)/(ALDgALDgKiGA3P*ALDgALDgKmFru16BP*(1.+ADPg/ALDgALDgKiADP+AMPg/ALDgALDgKiAMP+ATPg/ALDgALDgKiATP))))
AMPtg {22.2558}AMPg = AMPc

(AMPtgAMPtgk*(-AMPc+AMPg))/cytosol
ATPtg {22.2558}ATPg = ATPc

(ATPtgATPtgk*(-ATPc+ATPg))/cytosol
ATPuc ATPc = ADPc

(ATPucATPuck*ATPc)/(cytosol*ADPc)
BPGA13tg {22.2558}BPGA13g = BPGA13c

(BPGA13tgBPGA13tgk*(-BPGA13c+BPGA13g))/cytosol
DHAPtg DHAPc = {22.2558}DHAPg

(DHAPtgDHAPtgk*(DHAPc-DHAPg))/cytosol
ENOc PGA2c = PEPc

(ENOcENOcVmax*(1-PEPc/(ENOcENOcKeq*PGA2c))*PGA2c)/(cytosol*ENOcENOcKmPGA2*(1.+PEPc/ENOcENOcKmPEP+PGA2c/ENOcENOcKmPGA2))
F16BPtg {22.2558}Fru16BPg = Fru16BPc

(F16BPtgF16BPtgk*(-Fru16BPc+Fru16BPg))/cytosol
F6Ptg {22.2558}Fru6Pg = Fru6Pc

(F6PtgF6Ptgk*(-Fru6Pc+Fru6Pg))/cytosol
G3PDHg {22.2558}DHAPg + {22.2558}NADHg = {22.2558}Gly3Pg + {22.2558}NADg

(G3PDHgG3PDHgVmax*DHAPg*NADHg*(1.-(Gly3Pg*NADg)/(G3PDHgG3PDHgKeq*DHAPg*NADHg)))/(cytosol*G3PDHgG3PDHgKmDHAP*G3PDHgG3PDHgKmNADH*(1.+DHAPg/G3PDHgG3PDHgKmDHAP+Gly3Pg/G3PDHgG3PDHgKmGly3P)*(1.+NADHg/G3PDHgG3PDHgKmNADH+NADg/G3PDHgG3PDHgKmNAD))
G6Ptg {22.2558}Glc6Pg = Glc6Pc

(G6PtgG6Ptgk*(-Glc6Pc+Glc6Pg))/cytosol
GA3Ptg {22.2558}GA3Pg = GA3Pc

(GA3PtgGA3Ptgk*(-GA3Pc+GA3Pg))/cytosol
GAPDHg Pig + {22.2558}GA3Pg + {22.2558}NADg = {22.2558}BPGA13g + {22.2558}NADHg

(GAPDHgGAPDHgVmax*GA3Pg*NADg*(1.-(NADHg*BPGA13g)/(GAPDHgGAPDHgKeq*GA3Pg*NADg)))/(cytosol*GAPDHgGAPDHgKmGA3P*GAPDHgGAPDHgKmNAD*(1.+NADHg/GAPDHgGAPDHgKmNADH+NADg/GAPDHgGAPDHgKmNAD)*(1.+GA3Pg/GAPDHgGAPDHgKmGA3P+BPGA13g/GAPDHgGAPDHgKmBPGA13))
GKg {22.2558}ADPg + {22.2558}Gly3Pg = {22.2558}ATPg + {22.2558}Glyg

(GKgGKgVmax*ADPg*Gly3Pg*(1.-(ATPg*Glyg)/(GKgGKgKeq*ADPg*Gly3Pg)))/(cytosol*GKgGKgKmADP*GKgGKgKmGly3P*(1.+ADPg/GKgGKgKmADP+ATPg/GKgGKgKmATP)*(1.+Gly3Pg/GKgGKgKmGly3P+Glyg/GKgGKgKmGly))
GPOc Gly3Pc = DHAPc

(GPOcGPOcVmax*Gly3Pc)/(cytosol*GPOcGPOcKmGly3P*(1.+((1.+SHAM/GPOcGPOcKiSHAM)*Gly3Pc)/GPOcGPOcKmGly3P))
GlcTc Glce = Glcc

(GlcTcGlcTcVmax*(Glce-Glcc))/(cytosol*(GlcTcGlcTcKmGlc+Glce+Glcc+(GlcTcGlcTcalpha*Glce*Glcc)/GlcTcGlcTcKmGlc))
GlcTg Glcc = {22.2558}Glcg

(GlcTgGlcTgk*Glcc-GlcTgGlcTgk*Glcg)/cytosol
Gly3Ptg {22.2558}Gly3Pg = Gly3Pc

(Gly3PtgGly3Ptgk*(-Gly3Pc+Gly3Pg))/cytosol
GlyTc Glyc = Glye

(GlyTcGlyTck*(-Glye+Glyc)+(GlyTcGlyTcVrmax*GlyTcGlyTcy*(-Glye+Glyc))/(GlyTcGlyTcKmGlye*GlyTcGlyTcy+GlyTcGlyTcy*Glye+Glyc+(GlyTcGlyTcx*(1.-GlyTcGlyTcx+GlyTcGlyTcy)*Glye*Glyc)/(GlyTcGlyTcKmGlye*GlyTcGlyTcy)))/cytosol
Glytg {22.2558}Glyg = Glyc

(GlytgGlytgk*(-Glyc+Glyg))/cytosol
HXKg {22.2558}ATPg + {22.2558}Glcg = {22.2558}ADPg + {22.2558}Glc6Pg

(HXKgHXKgVmax*ATPg*(1.-(ADPg*Glc6Pg)/(HXKgHXKgKeq*ATPg*Glcg))*Glcg)/(cytosol*HXKgHXKgKmATP*HXKgHXKgKmGlc*(1.+ADPg/HXKgHXKgKmADP+ATPg/HXKgHXKgKmATP)*(1.+Glc6Pg/HXKgHXKgKmGlc6P+Glcg/HXKgHXKgKmGlc))
PFKg {22.2558}ATPg + {22.2558}Fru6Pg = {22.2558}ADPg + {22.2558}Fru16BPg

(PFKgPFKgKi1*PFKgPFKgVmax*ATPg*(1.-(ADPg*Fru16BPg)/(PFKgPFKgKeq*ATPg*Fru6Pg))*Fru6Pg)/(cytosol*PFKgPFKgKmATP*PFKgPFKgKmFru6P*(PFKgPFKgKi1+Fru16BPg)*(PFKgPFKgKsATP/PFKgPFKgKmATP+ADPg/PFKgPFKgKmADP+ATPg/PFKgPFKgKmATP+(ADPg*Fru16BPg)/(PFKgPFKgKi2*PFKgPFKgKmADP)+Fru6Pg/PFKgPFKgKmFru6P+(ATPg*Fru6Pg)/(PFKgPFKgKmATP*PFKgPFKgKmFru6P)))
PGA3Tg {22.2558}PGA3g = PGA3c

(-(PGA3TgPGA3Tgk*PGA3c)+PGA3TgPGA3Tgk*PGA3g)/cytosol
PGAMc PGA3c = PGA2c

(PGAMcPGAMcVmax*(1-PGA2c/(PGAMcPGAMcKeq*PGA3c))*PGA3c)/(cytosol*PGAMcPGAMcKmPGA3*(1.+PGA2c/PGAMcPGAMcKmPGA2+PGA3c/PGAMcPGAMcKmPGA3))
PGIg {22.2558}Glc6Pg = {22.2558}Fru6Pg

(PGIgPGIgVmax*(1-Fru6Pg/(PGIgPGIgKeq*Glc6Pg))*Glc6Pg)/(cytosol*PGIgPGIgKmGlc6P*(1.+Fru6Pg/PGIgPGIgKmFru6P+Glc6Pg/PGIgPGIgKmGlc6P))
PGKg {22.2558}BPGA13g + {22.2558}ADPg = {22.2558}PGA3g + {22.2558}ATPg

(PGKgPGKgVmax*ADPg*BPGA13g*(1.-(ATPg*PGA3g)/(PGKgPGKgKeq*ADPg*BPGA13g)))/(cytosol*PGKgPGKgKmADP*PGKgPGKgKmBPGA13*(1.+ADPg/PGKgPGKgKmADP+ATPg/PGKgPGKgKmATP)*(1.+BPGA13g/PGKgPGKgKmBPGA13+PGA3g/PGKgPGKgKmPGA3))
PYKc ADPc + PEPc = ATPc + Pyrc

(PYKcPYKcVmax*ADPc*(PEPc/(PYKcPYKcKmPEP*(1.+ADPc/PYKcPYKcKiADP+ATPc/PYKcPYKcKiATP)))^PYKcPYKcn*(1.-(ATPc*Pyrc)/(PYKcPYKcKeq*ADPc*PEPc)))/(cytosol*PYKcPYKcKmADP*(1.+ADPc/PYKcPYKcKmADP+ATPc/PYKcPYKcKmATP)*(1.+(PEPc/(PYKcPYKcKmPEP*(1.+ADPc/PYKcPYKcKiADP+ATPc/PYKcPYKcKiATP)))^PYKcPYKcn+Pyrc/PYKcPYKcKmPyr))
PyrTc Pyrc = Pyre

(PyrTcPyrTcVmax*Pyrc)/(cytosol*PyrTcPyrTcKmPyr*(1.+Pyrc/PyrTcPyrTcKmPyr))
TPIg {22.2558}DHAPg = {22.2558}GA3Pg

(TPIgTPIgVmax*DHAPg*(1-GA3Pg/(TPIgTPIgKeq*DHAPg)))/(cytosol*TPIgTPIgKmDHAP*(1.+DHAPg/TPIgTPIgKmDHAP+GA3Pg/TPIgTPIgKmGA3P))

Global parameters

Id Value
ADPtgADPtgk 1000.0
AKcAKck1 442.0
AKcAKck2 1000.0
AKgAKgk1 442.0
AKgAKgk2 1000.0
ALDgALDgKeq 0.084
ALDgALDgKiADP 1.51
ALDgALDgKiAMP 3.65
ALDgALDgKiATP 0.68
ALDgALDgKiGA3P 0.098
ALDgALDgKmDHAP 0.015
ALDgALDgKmFru16BP 0.009
ALDgALDgKmGA3P 0.067
ALDgALDgVmax 560.0
AMPtgAMPtgk 1000.0
ATPtgATPtgk 1000.0
ATPucATPuck 50.0
BPGA13tgBPGA13tgk 1000.0
DHAPtgDHAPtgk 1000.0
ENOcENOcKeq 4.12
ENOcENOcKmPEP 0.24
ENOcENOcKmPGA2 0.054
ENOcENOcVmax 598.0
EXTERNAL 0.0
F16BPtgF16BPtgk 1000.0
F6PtgF6Ptgk 1000.0
G3PDHgG3PDHgKeq 17085.0
G3PDHgG3PDHgKmDHAP 0.1
G3PDHgG3PDHgKmGly3P 2.0
G3PDHgG3PDHgKmNAD 0.4
G3PDHgG3PDHgKmNADH 0.01
G3PDHgG3PDHgVmax 465.0
G6PtgG6Ptgk 1000.0
GA3PtgGA3Ptgk 1000.0
GAPDHgGAPDHgKeq 0.066
GAPDHgGAPDHgKmBPGA13 0.1
GAPDHgGAPDHgKmGA3P 0.15
GAPDHgGAPDHgKmNAD 0.45
GAPDHgGAPDHgKmNADH 0.02
GAPDHgGAPDHgVmax 720.9
GKgGKgKeq 0.000837
GKgGKgKmADP 0.56
GKgGKgKmATP 0.24
GKgGKgKmGly 0.44
GKgGKgKmGly3P 3.83
GKgGKgVmax 200.0
GPOcGPOcKiSHAM 0.021
GPOcGPOcKmGly3P 1.7
GPOcGPOcVmax 368.0
GlcTcGlcTcKmGlc 1.1
GlcTcGlcTcVmax 111.7
GlcTcGlcTcalpha 0.75
GlcTgGlcTgk 250000.0
Gly3PtgGly3Ptgk 1000.0
GlyTcGlyTcKmGlye 0.17
GlyTcGlyTcVrmax 85.0
GlyTcGlyTck 8.5
GlyTcGlyTcx 1.0
GlyTcGlyTcy 1.0
GlytgGlytgk 1000.0
HXKgHXKgKeq 759.0
HXKgHXKgKmADP 0.126
HXKgHXKgKmATP 0.116
HXKgHXKgKmGlc 0.1
HXKgHXKgKmGlc6P 12.0
HXKgHXKgVmax 1929.0
O2c 1.0
PFKgPFKgKeq 1035.0
PFKgPFKgKi1 15.8
PFKgPFKgKi2 10.7
PFKgPFKgKmADP 1.0
PFKgPFKgKmATP 0.0648
PFKgPFKgKmFru6P 0.999
PFKgPFKgKsATP 0.0393
PFKgPFKgVmax 1708.0
PGA3TgPGA3Tgk 250.0
PGAMcPGAMcKeq 0.17
PGAMcPGAMcKmPGA2 0.16
PGAMcPGAMcKmPGA3 0.15
PGAMcPGAMcVmax 225.0
PGIgPGIgKeq 0.46
PGIgPGIgKmFru6P 0.12
PGIgPGIgKmGlc6P 0.4
PGIgPGIgVmax 1305.0
PGKgPGKgKeq 3376.0
PGKgPGKgKmADP 0.1
PGKgPGKgKmATP 0.29
PGKgPGKgKmBPGA13 0.003
PGKgPGKgKmPGA3 1.62
PGKgPGKgVmax 2862.0
PYKcPYKcKeq 10800.0
PYKcPYKcKiADP 0.64
PYKcPYKcKiATP 0.57
PYKcPYKcKmADP 0.114
PYKcPYKcKmATP 15.0
PYKcPYKcKmPEP 0.34
PYKcPYKcKmPyr 50.0
PYKcPYKcVmax 1020.0
PYKcPYKcn 2.5
PyrTcPyrTcKmPyr 1.96
PyrTcPyrTcVmax 230.0
SHAM 0.0
TPIgTPIgKeq 0.046
TPIgTPIgKmDHAP 1.2
TPIgTPIgKmGA3P 0.25
TPIgTPIgVmax 999.3
cytosol 5.4549
default 1.0
glycosome 0.2451

Local parameters

Id Value Reaction

Assignment rules

Rate rules

Algebraic rules

Trigger Assignments